Metabotropic glutamate receptor 7 (gene GRM7, UniProt Q14831, HMDBP10862, locus 3p26.1-p25.1); also called mGluR7

Organism: Homo sapiens
Location: Cell membrane; Multi-pass membrane protein
General function: Involved in G-protein coupled receptor activity
Specific function: Receptor for glutamate. The activity of this receptor is mediated by a G-protein that inhibits adenylate cyclase activity
Domains: ANF_receptor (PF01094), 7tm_3 (PF00003), NCD3G (PF07562)

Associated metabolites
L-Glutamic acid (PMID 17360958)

Gene Ontology
Component: integral to membrane; intrinsic to membrane; membrane part; cell part
Function: molecular transducer activity; g-protein coupled receptor activity; transmembrane receptor activity; signal transducer activity; receptor activity
Process: signaling pathway; cell surface receptor linked signaling pathway; g-protein coupled receptor protein signaling pathway; signaling

References
PMID 9473604, PMID 8840028, PMID 9144652, PMID 12052533, PMID 11163549